# Tnfrsf18
Organism: Mus musculus
Protein name: Tumor necrosis factor receptor superfamily member 18

Receptors in cell-cell communication lists:
1. Tnfsf18 (Tumor necrosis factor ligand superfamily member 18): listed by Baccin 2020, OmniPath ligrecextra; most lists have ligand and receptor the other way round; membrane ligand; curators' verdict: not expressed; PMID 10037686, 18040044, 18378892, 33654081, 10074428, 35256819